Compound: tRNA containing 2-thiouridine
KEGG compound C17322
Also called: tRNA containing s2U

## Properties
Formula: C9H13N2O8PS(C5H8O6PR)n(C5H8O6PR)n

## Reactions
tRNA uridine + [Enzyme]-S-sulfanylcysteine + ATP <=> tRNA containing 2-thiouridine + [Enzyme]-cysteine + AMP + Diphosphate (R08700, EC 2.8.1.13)
tRNA containing 2-thiouridine + Glycine + Folinic acid + Reduced acceptor <=> tRNA containing 5-carboxymethylaminomethyl-2-thiouridine + Tetrahydrofolate + Acceptor + H2O (R08701)

## Pathways
Sulfur relay system (map04122)

## Cross-references
PubChem: 96023686
